Dimethyl Sulfoxide (part 1 of 2)
Homo sapiens, Comparative Toxicogenomics Database, MeSH D004121

Dimethyl Sulfoxide results in increased expression of mRNA:
- AADAC, AAMDC, AASS, ABAT, ACAD11, ACOT1, ACOT2, ACOT9, ACOX3, ACSF2, ACSL3, ACSM2B, ACSM3, ACSS1, ACSS3, ACTN1, ACTR1B, ADAT2, ADD1, AEBP2, AFF4, AGBL3, AGFG2, AGMAT, AHCTF1, AKIRIN2, ALDH1B1, ALDH3A2, ALDH6A1, ALKBH5, AMOT, ANKRD36B, ANKRD50, ANKS4B, ANKS6, ANXA13, APEH, APMAP, APOBEC3B, APP, APPL2, ARID1A, ARIH1, ARL1, ARL6IP5, ARRDC3, ART4, ASAH1, ASNS, ATG5, ATP6V0A1, ATP6V1B2, ATXN10, ATXN1L, AXIN2, B4GALT4, B4GALT6, BACH1, BAG2, BCL2L12, BDH1, BKGD, BLVRA, BNIP3, BOK, BOLA2B, BPGM, BRAP, BRD2, BRD3, BRF2, BRMS1L, BTG1, C1orf198, C2orf15, C5, C9orf85, CA5A, CADPS2, CAMLG, CASC19, CASP7, CAVIN2, CCDC126, CCDC167, CCDC6, CCDC92, CCNT1, CCSER2, CCT7, CDCA2, CDK5RAP1, CDK6, CDKN2AIP, CDKN2B, CEP41, CERK, CERS6, CES2, CFAP20, CFAP68, CHAC2, CHAF1A, CHCHD3, CHCHD7, CHD6, CHD7, CHDH, CHLSN, CHN2, CISD1, CLDND1, CLK1, CLK4, CLPTM1L, CNDP2, CNTLN, CNTN4, COA3, COA7, COG2, COG4, COG5, COG8, CORO2A, CPPED1, CPSF2, CREB1, CRNDE, CRYBG1, CSTPP1, CTPS1, CUL5, CUL7, CYP2W1, CYREN, CYTH3, DAD1, DANCR, DAZAP1, DBN1, DCTPP1, DDI2, DDOST, DDX39A, DDX56, DDX59, DECR2, DEGS1, DEPDC7 (PMID 39709020)
- DEPTOR, DHRS7B, DHX30, DIO1, DIP2B, DLG3, DLGAP5, DNAJA3, DNAJC24, DNAJC3, DOCK11, DPYSL2, DTWD1, DUS4L-BCAP29, ECH1, ECI2, EEF1E1, EHD2, EHHADH, EIF3CL, EIF4A3, EIF4E, EIF4EBP1, ELK4, ELOVL6, EMC1, EMG1, EPC2, EPG5, EPHA4, EPM2A, ERICH1, ERP44, ERRFI1, ESRP2, ESRRG, EXOC6, FABP1, FAIM, FAM114A1, FAM114A2, FAM117A, FAM156A, FAM169A, FAM184A, FAM216A, FAM53C, FANCF, FBXL4, FBXW7, FCHSD2, FDFT1, FEM1C, FEZ2, FGL1, FIGNL1, FKBP4, FLII, FLRT3, FMC1-LUC7L2, FN1, FNBP4, FNTB, FOXK2, FOXP4, FOXQ1, FRG1, FRS2, FSAF1, FSBP, FTX, FUBP1, FXN, FXR2, GABARAPL1, GADD45A, GALNT5, GDPD1, GINS2, GLB1, GMNN, GMPS, GPR161, GPX2, GRHL1, GSKIP, GTF2B, GYS1, H2AC21, H2AC25, H2AX, H2BC5, H2BC7, H3C10, H4C11, H4C5, HAUS1, HAUS3, HAUS8, HCFC1R1, HEG1, HELQ, HEPH, HERC1, HERPUD1, HIBCH, HLA-C, HLCS, HLF, HMGCS2, HNF1B, HNF4A, HNMT, HNRNPH3, HOMEZ, HOXA1, HPF1, HS3ST3B1, HSD17B2, HSD17B7, HSPA1B, HSPA5, HSPH1, HUWE1, HYOU1, ID2, IDE, IER3, IER5, IFFO2, IFT20, IFT70B, IGF2BP3, ING5, INTS14, INTS6, IPO9, IQGAP2, IRF6, ITGB3BP, ITPRIPL2, JMY, KANK4, KAT14, KAZN, KCTD3, KHK, KIAA1217, KIAA1671, KIF13B (PMID 39709020)
- KIF1C, KIF22, KIFAP3, KITLG, KIZ, KLF10, KLF12, KLHL14, KNOP1, KYNU, LAMA1, LARP7, LARS2, LDAH, LEMD3, LETM1, LIN52, LIN54, LIPC, LONP1, LPAR6, LPP, MALRD1, MALSU1, MANBA, MANEA, MAP2K6, MAVS, MBL2, MECR, MEGF9, METTL1, MFN1, MIS18A, MKRN1, MLLT1, MLST8, MLXIP, MOCOS, MOGAT2, MORC4, MRGBP, MRPL1, MRPL16, MRPL32, MRPL36, MRPL50, MRPS16, MRPS18A, MRPS2, MRTFB, MTHFD1, MTIF3, MTMR1, MTX1, MXD4, MYBBP1A, MYLK, MYO10, MYO1C, MYO5A, NABP1, NACC2, NASP, NAT10, NBEAL1, NBPF14, NCLN, NDEL1, NDRG3, NDUFV3, NEB, NECAP2, NEK2, NES, NET1, NHLRC2, NICN1, NIN, NIPSNAP2, NNT, NPHP3, NPSR1-AS1, NR2F1-AS1, NR6A1, NRBF2, NSL1, NSMCE1, NSMCE4A, NSUN4, NT5DC1, NUBPL, NUDCD1, NUDCD3, NUP188, NUP58, NUP62, NXF1, NXN, ODC1, ODF2L, OIP5, ORC1, ORC2, ORM1, OSBPL11, OSGIN2, OTUD7B, OXCT1, PABPC4, PAFAH1B3, PAIP2B, PAPOLG, PAPSS1, PAQR3, PCYT2, PDCD4, PDGFRA, PDHB, PDIA3, PDLIM1, PDRG1, PDS5B, PDZK1, PECR, PFKM, PGAM1, PGM2L1, PGP, PGPEP1, PHGDH, PHLDA1, PHLDB2, PHTF2, PIGA, PIK3C3, PIK3CB, PIP4K2A, PIP4K2C, PKP2, PLAGL2, PLEKHA7, PLK2, POGLUT2, POLA2, POLI, POLR1E, PPARGC1B, PPM1D, PPP1CC (PMID 39709020)
- PPP1R2, PRC1, PRDM2, PRDM5, PRKAA2, PRMT9, PRPF18, PRPF19, PRR11, PRR15L, PRXL2C, PSMG4, PTDSS1, PTPN3, PUS7L, PYCR1, PYGL, RABGGTB, RABL3, RABL6, RAD51AP1, RAE1, RAMAC, RAPH1, RASAL2, RASL11A, RASSF4, RAVER1, RBBP6, RBM14, RBM15B, RBMS1, RBMXL1, RCC1, RCOR3, RGPD6, RGPD8, RHEB, RIOK2, RIOK3, RIOX2, RLF, RMI1, RNF111, RNF169, RNF19B, RNF6, RNPC3, RPN2, RPS2, RPS27L, RRAGA, RRM2, RTN3, RUVBL1, RWDD2A, RYBP, SAFB2, SAMHD1, SAMTOR, SBF2, SBF2-AS1, SCAF4, SCAND3, SELENOW, SERPINA3, SERTAD2, SESN1, SETDB1, SF3B6, SFT2D1, SGMS1, SGMS2, SGPP1, SH3PXD2A, SH3YL1, SHANK2, SHMT1, SHPK, SHPRH, SHTN1, SKIC2, SLC17A9, SLC18B1, SLC19A2, SLC1A5, SLC20A2, SLC23A1, SLC25A12, SLC25A36, SLC2A3, SLC2A4RG, SLC30A6, SLC39A6, SLC3A2, SLC41A2, SLC44A5, SLC5A9, SLC7A11, SLC7A2, SLU7, SMARCA1, SMARCC1, SMARCC2, SMC2, SNAPC3, SNHG12, SNHG17, SNHG4, SNHG5, SNIP1, SNRK, SNRPF, SORD, SOX12, SOX6, SOX9, SP1, SP4, SPAG7, SPART, SPINK1, SPTY2D1, SRD5A3, SREBF2, SRGAP2, SSX2IP, ST3GAL1, ST3GAL6, STARD4, STK38L, STOM, STOX1, STX12, SULT1A3, SUPT5H, SURF6, SYNC, TADA1, TAF13, TAF1B, TAF1D, TAF3, TASP1, TATDN3, TBC1D8B, TBL3, TBPL1, FYRD1, TCF20 (PMID 39709020)
- TET2, TFB1M, TGS1, THAP1, THUMPD2, THUMPD3-AS1, TIMM8A, TJP2, TKFC, TLCD3A, TLE4, TLN2, TM2D2, TMCC1, TMEM107, TMEM170B, TMEM245, TMEM248, TMEM97, TMLHE, TMT1A, TNFSF10, TNIP1, TNRC6C, TNS3, TOMM40, TOR4A, TOX3, TRAPPC6B, TRIM14, TRIM23, TRIM24, TRIM25, TRIO, TRIOBP, TRMT5, TRRAP, TSPAN8, TSR1, TTC13, TTC39C, TUBB2A, TUBE1, TXNL4B, U2AF2, UBALD1, UBAP2, UBD, UBE2D1, UBL3, UBN1, UBQLN2, UFSP2, UGCG, UGT2A3, UMPS, UQCR10, URB2, USP12, USP38, UTRN, VAC14, VCL, VEGFB, VPS33A, VSNL1, WDHD1, WDR35, WDR44, WDR46, WDR74, WDR89, XPC, XPNPEP1, XRRA1, XYLB, YEATS2, ZBED1, ZBED5, ZBTB2, ZBTB20, ZBTB33, ZBTB37, ZBTB41, ZBTB43, ZCCHC10, ZFAND5, ZFAS1, ZFHX3, ZFP91-CNTF, ZHX2, ZMAT3, ZMYM3, ZMYND8, ZNF100, ZNF121, ZNF197, ZNF22, ZNF26, ZNF266, ZNF318, ZNF32, ZNF33A, ZNF395, ZNF410, ZNF426, ZNF430, ZNF432, ZNF468, ZNF480, ZNF506, ZNF567, ZNF593, ZNF614, ZNF620, ZNF655, ZNF721, ZNF724, ZNF770, ZNF782, ZNF8, ZNF92, ZNFX1, ZRANB3 (PMID 39709020)
- CLDN6, CLDN8, CLDN9, OCLN, TJP1 (PMID 18661270)
- ACTC1, GATA4, HAND1, MEF2C (PMID 22105179)
- CYP1A2, CYP2B6, CYP2E1, CYP3A4 (PMID 30262279)
- MAP2K1, MAP2K2, MAPK3 (PMID 31265865)
- CXCL8, MMP1 (PMID 18684396)
- GAD1, RELN (PMID 17065238)
- S100A8, S100A9 (PMID 1733233)
- APOA1 (PMID 16423621)
- BAX (PMID 17652743)
- CSF1R (PMID 8445950)
- GRN (PMID 16873554)
- GSTP1 (PMID 35750087)
- MPO (PMID 38341106)
- NOTCH3 (PMID 20713136)
- WAPL (PMID 15797623)

Dimethyl Sulfoxide results in decreased expression of mRNA:
- A1CF, ABCE1, ABI1, ACAP2, ACAT2, ACSL4, AGR2, ANKRD12, ANP32E, APOM, ARL6IP1, ARRDC4, ATOSA, MT-ATP8, BIRC2, C20orf204, CBX5, CCNDBP1, CCNL1, CCPG1, CDIP1, CDK2, CLDN2, CLMP, CNP, COL27A1, COMMD3, MT-CO2, CPLX2, CTR9, DHFR, DHRS2, DHX29, DIPK2A, DKK1, E2F5, EDNRB, EIF1, ENO1, ERV3-1, ETNK1, FAM171B, FDPS, GART, GLUD1, H2BC17, H4C15, HAGLR, HAPSTR1, HDGF, HMGA2, HMGCS1, IGF2BP1, INPP5D, ITFG1, ITGB1, KATNA1, KIF3A, KLHL24, KNTC1, LRP10, LRRC8A, LYSMD3, MAL2, MCM3, MDN1, METAP1, MPV17L, MRPL12, MRPL27, MRPL38, MRPL42, MRTO4, MYC, NLN, NME4, NOP16, NUDC, NUDT4, PALMD, PGAP1, PGM1, PINK1, PLIN2, PNPLA8, PNPT1, PNRC1, PRKAR1B, PSEN1, PTEN, RALGAPA1, RB1CC1, RBBP4, RNF103, RRP7A, RSRP1, SCARB2, SCARNA9, SEL1L, SEPTIN9, SERINC1, SIRT1, SLC23A2, SLC25A44, SLC30A1, SNHG1, SUCO, SULT1B1, TCEA3, TCOF1, TMX4, TRIP13, TYMS, UBR1, USP47, UTP20, WDR18, WDR43, YPEL5 (PMID 39709020)
- ACTC1, ALB, FOXA2, GATA4, GATA6, HAND1, KRT15, MEF2C, NANOG, NEFH, NES, SOX17, TUBB3 (PMID 22105179)
- HLA-DRA, IL1R1, NOS2, PLA2G2A, PPARA, PPARG, PTGS1 (PMID 21878375)
- CXCL8 (PMID 24296301)
- EDN2 (PMID 15619356)
- GSTA3 (PMID 35750087)
- IL1B (PMID 29594315)

Dimethyl Sulfoxide affects the expression of mRNA:
- AGAP4, AGRP, AICDA, ANKRD13C-DT, APOM, ARHGAP11B, ARPC4, ASAH2B, ATP5MF, AURKAIP1, BARHL2, BEND6, CLMB, C19orf81, CCL16, CCL28, CD3G, CEACAM19, CFAP300, CFLAR, CGREF1, CHEK2, CKLF, CNTF, CSTPP1, CTH, CUTA, CXCL14, CXXC4, CYSRT1, DEPP1, DMAP1, EAF2, EEF1AKMT1, EPPIN, EVA1B, FBXL21P, FRS3, GADD45A, GLT8D1, GNG3, GPR75, GSTK1, H1-3, H2AC13, H2AC17, H2AC6, H2BC17, H2BC6, H3C6, HCAR1, HRAS, IFT81, IL23A, IRGM, ISG15, KLHL41, LDHC, LGALS1, LLGL2, LRRC4, LYRM9, MAPK3, MC1R, METTL26, MFAP5, MRPL43, NMI, NMRK1, NUDT1, OSTN, PARD6A, PGBD4, PHF6, PIKFYVE, PJVK, PLEKHF1, POU5F1, PQBP1, PRPH, RAB3C, RFX3, RLN2, RNASE4, RNF152, RPP38-DT, S100A13, SDHAF4, SERP2, SFTA3, SLC2A6, SLC35E4, SNX15, SPINK2, STAC3, SUMO1, SYCE2, TAS2R14, TATDN1, TFPI, TIRAP, TMEM121, TMEM134, TMEM150C, TMEM266, TMIGD2, TOMM5, TSC22D3, TSNARE1, U2AF1L4, UBE2C, UFSP1, UPK3B, UTS2R, VN1R2, WNT11, ZFP36 (PMID 24834073)
- ABCB1, CYP1A1, CYP1A2, CYP1B1, CYP2A6, CYP2E1, CYP3A4, CYP3A5, CYP3A7, GAPDH, UGT1A6, UGT1A9 (PMID 12843640)
- CD24, ETFB, H2AC15, H2AC7, LINC00261, MAP1LC3B, NEK7, POLR1B, PUM3, SLC25A15, SOX5 (PMID 39709020)

Dimethyl Sulfoxide results in increased expression of protein:
- CYP1A1, CYP2B6, CYP2E1, CYP3A4 (PMID 31096615)
- AHR, CYP1B1 (PMID 33723743)
- APOA1 (PMID 16423621)
- CD14 (PMID 26036281)
- COX4I1 (PMID 27385396)
- CTNNB1 (PMID 20091315)
- EIF4G2 (PMID 18491231)
- FAS (PMID 15998540)
- ITGAM (PMID 16617325)
- MMP1 (PMID 18684396)
- PADI4 (PMID 29425503)
- PDCD4 (PMID 17259349)

Dimethyl Sulfoxide results in decreased expression of protein:
- DNMT1 (PMID 17065238)
- ENPP2 (PMID 22952646)
- HMOX1 (PMID 22118543)

Dimethyl Sulfoxide results in decreased methylation of promoter:
- CLDN6, CLDN9 (PMID 18661270)

Dimethyl Sulfoxide results in increased secretion of protein:
- CCL2 (PMID 26860701)

Dimethyl Sulfoxide results in increased expression of:
- CYP1A1 (PMID 33723743)

Dimethyl Sulfoxide results in decreased methylation of protein:
- H3-4 (PMID 15964820)

Dimethyl Sulfoxide results in increased methylation of protein:
- H4C16 (PMID 15964820)

Dimethyl Sulfoxide results in decreased secretion of protein:
- IL6 (PMID 24296301)

Dimethyl Sulfoxide results in decreased activity of protein:
- POR (PMID 11368792)

Dimethyl Sulfoxide affects the phosphorylation of protein:
- RPS6 (PMID 36708981)

Interactions in context:
- [Dimethyl Sulfoxide co-treated with TGFB1 protein] results in increased expression of ACTA2 mRNA (PMID 35366062)
- [Dimethyl Sulfoxide co-treated with TGFB1 protein] results in increased expression of ACTA2 protein (PMID 35366062)
- LY-2157299 inhibits the reaction [[Dimethyl Sulfoxide co-treated with TGFB1 protein] results in increased expression of ACTA2 mRNA] (PMID 35366062)
- Dimethyl Sulfoxide promotes the reaction [AHR protein binds to CAD promoter] (PMID 16675542)
- [Dimethyl Sulfoxide co-treated with TGFB1 protein] results in decreased expression of ALB mRNA (PMID 35366062)
- [Dimethyl Sulfoxide co-treated with TGFB1 protein] results in decreased secretion of ALB protein (PMID 35366062)
- Dimethyl Sulfoxide inhibits the reaction [Androgens results in increased activity of AR protein] (PMID 28377212)
- Dimethyl Sulfoxide promotes the reaction [ARNT protein binds to CAD promoter] (PMID 16675542)
- Quercetin inhibits the reaction [Dimethyl Sulfoxide results in increased expression of BAX mRNA] (PMID 17652743)
- Dimethyl Sulfoxide promotes the reaction [ESR1 protein binds to CAD promoter] (PMID 16675542)
- Dimethyl Sulfoxide promotes the reaction [SP1 protein binds to CAD promoter] (PMID 16675542)
- Dimethyl Sulfoxide inhibits the reaction [Paraquat results in increased expression of CAT mRNA] (PMID 9169468)
- Dimethyl Sulfoxide inhibits the reaction [IL1B protein results in increased secretion of CCL2 protein] (PMID 21878375)
- Dimethyl Sulfoxide inhibits the reaction [Lipopolysaccharides results in increased expression of CCL2 mRNA] (PMID 17529908)
- Dimethyl Sulfoxide inhibits the reaction [Lipopolysaccharides results in increased expression of CCL2 protein] (PMID 17529908)
- Dimethyl Sulfoxide inhibits the reaction [TNF protein results in increased expression of CCL2 mRNA] (PMID 14576080)
- Tetrachlorodibenzodioxin promotes the reaction [Dimethyl Sulfoxide results in increased secretion of CCL2 protein] (PMID 26860701)
- Dimethyl Sulfoxide inhibits the reaction [[Lipopolysaccharides co-treated with IL1B protein co-treated with TNF protein co-treated with IFNG protein] results in increased secretion of CCL5 protein] (PMID 21878375)
- Dimethyl Sulfoxide promotes the reaction [Alitretinoin results in increased expression of CD38 mRNA] (PMID 15964820)
- periodate-oxidized adenosine inhibits the reaction [Dimethyl Sulfoxide promotes the reaction [Alitretinoin results in increased expression of CD38 mRNA]] (PMID 15964820)
- Dimethyl Sulfoxide inhibits the reaction [Asbestos, Crocidolite results in increased mutagenesis of CD59 gene] (PMID 12361925, 15033018)
- Dimethyl Sulfoxide inhibits the reaction [Hydrogen Peroxide results in increased mutagenesis of CD59 gene] (PMID 12361925)
- [Dimethyl Sulfoxide co-treated with TGFB1 protein] results in decreased expression of CDH1 mRNA (PMID 35366062)
- [Dimethyl Sulfoxide co-treated with TGFB1 protein] results in increased expression of CDH2 mRNA (PMID 35366062)
- Dimethyl Sulfoxide inhibits the reaction [Hydrogen Peroxide results in decreased expression of CLDN6 mRNA] (PMID 18661270)
- Dimethyl Sulfoxide inhibits the reaction [Hydrogen Peroxide results in decreased expression of CLDN9 mRNA] (PMID 18661270)
- [Dimethyl Sulfoxide co-treated with TGFB1 protein] results in increased expression of COL1A2 mRNA (PMID 35366062)
- LY-2157299 inhibits the reaction [[Dimethyl Sulfoxide co-treated with TGFB1 protein] results in increased expression of COL1A2 mRNA] (PMID 35366062)
- Dimethyl Sulfoxide inhibits the reaction [FMR1 5' UTR mutant form results in decreased activity of CS protein] (PMID 27385396)
- [Dimethyl Sulfoxide co-treated with lipopolysaccharide, E. coli O26-B6] results in decreased expression of CXCL8 mRNA (PMID 29594315)
- Dimethyl Sulfoxide inhibits the reaction [Asbestos, Crocidolite results in increased secretion of CXCL8 protein] (PMID 10022265, 8969274)
- Dimethyl Sulfoxide inhibits the reaction [Coal Ash results in increased secretion of CXCL8 protein] (PMID 10688536)
- Dimethyl Sulfoxide inhibits the reaction [Lipopolysaccharides results in increased expression of CXCL8 mRNA] (PMID 17529908)
- Dimethyl Sulfoxide inhibits the reaction [CYP2E1 protein promotes the reaction [pyridine results in increased expression of CYP1A1 mRNA]] (PMID 12147272)
- [Dimethyl Sulfoxide co-treated with TGFB1 protein] results in decreased expression of CYP1A2 mRNA (PMID 35366062)
- [Dimethyl Sulfoxide co-treated with TGFB1 protein] results in decreased expression of CYP1A2 protein (PMID 35366062)
- [hydrocortisone hemisuccinate co-treated with Dimethyl Sulfoxide] results in increased expression of CYP1A2 (PMID 18347083)
- Dimethyl Sulfoxide promotes the reaction [Alitretinoin results in increased expression of CYP27A1 mRNA] (PMID 15964820)
- periodate-oxidized adenosine inhibits the reaction [Dimethyl Sulfoxide promotes the reaction [Alitretinoin results in increased expression of CYP27A1 mRNA]] (PMID 15964820)
- [Dimethyl Sulfoxide co-treated with TGFB1 protein] results in decreased expression of CYP2B6 mRNA (PMID 35366062)
- [Dimethyl Sulfoxide co-treated with TGFB1 protein] results in decreased expression of CYP2B6 protein (PMID 35366062)
- [Dimethyl Sulfoxide co-treated with TGFB1 protein] results in decreased expression of CYP2C19 protein (PMID 35366062)
- [Dimethyl Sulfoxide co-treated with TGFB1 protein] results in decreased expression of CYP2C9 mRNA (PMID 35366062)
- [Dimethyl Sulfoxide co-treated with TGFB1 protein] results in decreased expression of CYP2C9 protein (PMID 35366062)
- Dimethyl Sulfoxide inhibits the reaction [POR protein results in decreased expression of CYP2D6 protein] (PMID 11368792)
- Dimethyl Sulfoxide promotes the reaction [Hemin inhibits the reaction [POR protein results in decreased expression of CYP2D6 protein]] (PMID 11368792)
- Hemin promotes the reaction [Dimethyl Sulfoxide inhibits the reaction [POR protein results in decreased expression of CYP2D6 protein]] (PMID 11368792)
- Dimethyl Sulfoxide inhibits the reaction [Cycloheximide results in increased degradation of CYP2E1 protein] (PMID 9143349)
- [Dimethyl Sulfoxide co-treated with TGFB1 protein] results in decreased expression of CYP3A4 mRNA (PMID 35366062)
- [Dimethyl Sulfoxide co-treated with TGFB1 protein] results in decreased expression of CYP3A4 protein (PMID 35366062)
- Dimethyl Sulfoxide promotes the reaction [Rifampin results in increased expression of CYP3A4 mRNA] (PMID 31877331)
- [Dimethyl Sulfoxide results in increased susceptibility to Rifampin] which results in increased expression of CYP3A4 mRNA (PMID 31877331)
- [hydrocortisone hemisuccinate co-treated with Dimethyl Sulfoxide] results in increased expression of CYP3A4 (PMID 18347083)
- periodate-oxidized adenosine inhibits the reaction [Dimethyl Sulfoxide promotes the reaction [Rifampin results in increased expression of CYP3A4 mRNA]] (PMID 31877331)
- PRMT1 protein affects the reaction [Dimethyl Sulfoxide promotes the reaction [Rifampin results in increased expression of CYP3A4 mRNA]] (PMID 31877331)
- PRMT1 protein affects the reaction [[Dimethyl Sulfoxide results in increased susceptibility to Rifampin] which results in increased expression of CYP3A4 mRNA] (PMID 31877331)
- trichostatin A affects the reaction [Dimethyl Sulfoxide promotes the reaction [Rifampin results in increased expression of CYP3A4 mRNA]] (PMID 31877331)
- [Alitretinoin co-treated with Dimethyl Sulfoxide] promotes the reaction [H3-4 protein modified form binds to TGM2 gene] (PMID 15964820)
- Dimethyl Sulfoxide promotes the reaction [Alitretinoin results in increased acetylation of H3-4 protein] (PMID 15964820)
- [Alitretinoin co-treated with Dimethyl Sulfoxide] promotes the reaction [H4C16 protein modified form binds to TGM2 gene] (PMID 15964820)
- [Dimethyl Sulfoxide co-treated with Alitretinoin] results in increased methylation of H4C16 protein (PMID 15964820)
- Dimethyl Sulfoxide promotes the reaction [Alitretinoin results in increased acetylation of H4C16 protein] (PMID 15964820)
- periodate-oxidized adenosine inhibits the reaction [Dimethyl Sulfoxide promotes the reaction [Alitretinoin results in increased acetylation of H4C16 protein]] (PMID 15964820)
- periodate-oxidized adenosine inhibits the reaction [Dimethyl Sulfoxide results in increased methylation of H4C16 protein] (PMID 15964820)
- Dimethyl Sulfoxide inhibits the reaction [beryllium sulfate results in increased secretion of ICAM1 protein] (PMID 18539414)
- [Dimethyl Sulfoxide co-treated with Ionomycin co-treated with Tetradecanoylphorbol Acetate] results in increased expression of IFNG mRNA (PMID 29594315)
- Dimethyl Sulfoxide inhibits the reaction [[Lipopolysaccharides co-treated with IL1B protein co-treated with TNF protein co-treated with IFNG protein] results in increased secretion of IL6 protein] (PMID 21878375)
- Dimethyl Sulfoxide inhibits the reaction [IL1B protein results in increased expression of IFNGR1 mRNA] (PMID 21878375)
- Dimethyl Sulfoxide inhibits the reaction [IL1B protein results in increased expression of IL1A mRNA] (PMID 21878375)
- Dimethyl Sulfoxide inhibits the reaction [IL1B protein results in increased expression of IL1B mRNA] (PMID 21878375, 21878375)
- Dimethyl Sulfoxide inhibits the reaction [IL1B protein results in increased expression of IL6 mRNA] (PMID 21878375)
- Dimethyl Sulfoxide inhibits the reaction [IL1B protein results in increased expression of NFKB2 mRNA] (PMID 21878375)
- Dimethyl Sulfoxide inhibits the reaction [IL1B protein results in increased expression of NFKBIA mRNA] (PMID 21878375)
- Dimethyl Sulfoxide inhibits the reaction [IL1B protein results in increased expression of PTGS2 mRNA] (PMID 21878375)
- Dimethyl Sulfoxide inhibits the reaction [IL1B protein results in increased secretion of Dinoprostone] (PMID 21878375)
- Dimethyl Sulfoxide inhibits the reaction [IL1B protein results in increased secretion of IL6 protein] (PMID 21878375)
- [Dimethyl Sulfoxide co-treated with Ionomycin co-treated with Tetradecanoylphorbol Acetate] results in increased expression of IL2 mRNA (PMID 29594315)
- Dimethyl Sulfoxide inhibits the reaction [Asbestos, Crocidolite results in increased secretion of IL6 protein] (PMID 10022265, 9378980)
- Dexamethasone inhibits the reaction [Dimethyl Sulfoxide results in increased expression of ITGAM protein] (PMID 7909661)
- Dimethyl Sulfoxide promotes the reaction [Alitretinoin results in increased expression of ITGAM protein] (PMID 15964820)
- [Tretinoin co-treated with Dimethyl Sulfoxide] results in increased expression of ITGAM protein (PMID 26330309)
- Dimethyl Sulfoxide promotes the reaction [Alitretinoin results in increased expression of ITGAX protein] (PMID 15964820)
- Dimethyl Sulfoxide promotes the reaction [Alitretinoin results in increased expression of ITGB2 protein] (PMID 15964820)
- Dimethyl Sulfoxide inhibits the reaction [Paraquat results in increased expression of JUN mRNA] (PMID 7662713)
- [Dimethyl Sulfoxide co-treated with TGFB1 protein] results in decreased expression of KRT18 mRNA (PMID 35366062)
- cucurbitacin IIa inhibits the reaction [Dimethyl Sulfoxide results in increased expression of MAP2K1 mRNA] (PMID 31265865)
- cucurbitacin IIa inhibits the reaction [Dimethyl Sulfoxide results in increased expression of MAP2K2 mRNA] (PMID 31265865)
- cucurbitacin IIa inhibits the reaction [Dimethyl Sulfoxide results in increased expression of MAPK3 mRNA] (PMID 31265865)
- [Dimethyl Sulfoxide co-treated with TGFB1 protein] results in decreased expression of MMP13 mRNA (PMID 35366062)
- [Dimethyl Sulfoxide co-treated with TGFB1 protein] results in decreased expression of MMP9 mRNA (PMID 35366062)
- GSK484 inhibits the reaction [[Tetradecanoylphorbol Acetate co-treated with Dimethyl Sulfoxide] results in increased activity of MPO protein] (PMID 38341106)
- [Irinotecan co-treated with Dimethyl Sulfoxide] results in increased activity of MPO protein (PMID 38341106)
- Irinotecan promotes the reaction [[Tetradecanoylphorbol Acetate co-treated with Dimethyl Sulfoxide] results in increased activity of MPO protein] (PMID 38341106)
- phenethyl isothiocyanate inhibits the reaction [[Tetradecanoylphorbol Acetate co-treated with Dimethyl Sulfoxide] results in increased activity of MPO protein] (PMID 38341106)
- [Tetradecanoylphorbol Acetate co-treated with Dimethyl Sulfoxide] results in increased activity of MPO protein (PMID 38341106)
- Tetradecanoylphorbol Acetate promotes the reaction [Dimethyl Sulfoxide results in increased expression of MPO mRNA] (PMID 38341106)
- Dimethyl Sulfoxide inhibits the reaction [Hydrogen Peroxide results in increased expression of MUC5AC protein] (PMID 10640773)
- NFE2L2 protein affects the susceptibility to Dimethyl Sulfoxide (PMID 32023790)
- Dimethyl Sulfoxide inhibits the reaction [Paraquat results in increased activity of ODC1 protein] (PMID 7662713)
- Calcimycin inhibits the reaction [Dimethyl Sulfoxide results in increased expression of PADI4 protein] (PMID 29425503)
- Dimethyl Sulfoxide promotes the reaction [Alitretinoin results in increased expression of PADI4 mRNA] (PMID 15964820)
- Dimethyl Sulfoxide promotes the reaction [Hemin results in decreased activity of POR protein] (PMID 11368792)
- Hemin promotes the reaction [Dimethyl Sulfoxide results in decreased activity of POR protein] (PMID 11368792)
- 2,4,5,2',4',5'-hexachlorobiphenyl inhibits the reaction [[Dimethyl Sulfoxide co-treated with Tretinoin] results in increased expression of POT1 mRNA] (PMID 26330309)
- 3,4,5,3',4'-pentachlorobiphenyl inhibits the reaction [[Dimethyl Sulfoxide co-treated with Tretinoin] results in increased expression of POT1 mRNA] (PMID 26330309)
- [Dimethyl Sulfoxide co-treated with Tretinoin] results in increased expression of POT1 mRNA (PMID 26330309)
- [cucurbitacin IIa co-treated with Dimethyl Sulfoxide] results in increased expression of RAF1 mRNA (PMID 31265865)
- Mechlorethamine affects the reaction [Dimethyl Sulfoxide affects the phosphorylation of RPS6 protein] (PMID 36708981)
- SELENBP1 gene mutant form results in increased abundance of Dimethyl Sulfoxide (PMID 29255262)
- [Dimethyl Sulfoxide co-treated with TGFB1 protein] results in increased expression of SMAD2 protein modified form (PMID 35366062)
- [Dimethyl Sulfoxide co-treated with TGFB1 protein] results in increased expression of SMAD3 protein modified form (PMID 35366062)
- [Dimethyl Sulfoxide co-treated with TGFB1 protein] results in increased expression of SMAD4 protein (PMID 35366062)
- [Dimethyl Sulfoxide co-treated with TGFB1 protein] results in increased expression of SNAI1 mRNA (PMID 35366062)
- [Dimethyl Sulfoxide co-treated with TGFB1 protein] results in increased expression of SNAI2 mRNA (PMID 35366062)
- [cucurbitacin IIa co-treated with Dimethyl Sulfoxide] results in increased expression of STAT3 mRNA (PMID 31265865)
- Dimethyl Sulfoxide inhibits the reaction [SULT1A1 protein results in increased sulfation of 1-hydroxypyrene] (PMID 14570759)
- Dimethyl Sulfoxide inhibits the reaction [SULT1A1 protein results in increased sulfation of 4-nitrophenol] (PMID 14570759)
- 2,4,5,2',4',5'-hexachlorobiphenyl affects the reaction [[Tretinoin co-treated with Dimethyl Sulfoxide] results in increased expression of TERC mRNA] (PMID 26330309)
- 3,4,5,3',4'-pentachlorobiphenyl affects the reaction [[Tretinoin co-treated with Dimethyl Sulfoxide] results in increased expression of TERC mRNA] (PMID 26330309)
- [Tretinoin co-treated with Dimethyl Sulfoxide] results in increased expression of TERC mRNA (PMID 26330309)
- 2,4,5,2',4',5'-hexachlorobiphenyl affects the reaction [[Tretinoin co-treated with Dimethyl Sulfoxide] results in increased expression of TERF1 mRNA] (PMID 26330309)
